Lysine biosynthesis in Cereibacter sphaeroides
Subsystem of Imam2013 - Metabolic network in Rhodobacter sphaeroides (iRsp1140) (BioModels MODEL1304240000), a genome-scale metabolic model of Cereibacter sphaeroides. It holds 7 reactions and 12 genes.

1. aspartate-semialdehyde dehydrogenase (RXN0463)
   L-Aspartate4-semialdehyde + Orthophosphate + NADP <=> 4-Phospho-L-aspartate + NADPH + H  (cytosol)
   Genes: RSP_1376

2. dihydrodipicolinate synthase (RXN0464)
   L-Aspartate4-semialdehyde + Pyruvate => L-2,3-Dihydrodipicolinate + 2 H2O + H  (cytosol)
   Genes: RSP_0882 or RSP_4002 or RSP_3456 or RSP_3408

3. dihydrodipicolinate reductase (RXN0465)
   2,3,4,5-Tetrahydrodipicolinate + NAD <=> L-2,3-Dihydrodipicolinate + NADH + H  (cytosol)
   Genes: RSP_1105

4. 2,3,4,5-tetrahydropyridine-2,6-carboxylate N-succinyltransferase (RXN0466)
   Succinyl-CoA + 2,3,4,5-Tetrahydrodipicolinate + H2O <=> CoA + N-Succinyl-2-L-amino-6-oxoheptanedioate  (cytosol)
   Genes: RSP_1131

5. succinyl-diaminopimelate desuccinylase (RXN0467)
   N-Succinyl-LL-2,6-diaminoheptanedioate + H2O <=> Succinate + LL-2,6-Diaminoheptanedioate  (cytosol)
   Genes: RSP_1128 or RSP_1758 or RSP_3695

6. diaminopimelate epimerase (RXN0468)
   LL-2,6-Diaminoheptanedioate <=> meso-2,6-Diaminoheptanedioate  (cytosol)
   Genes: RSP_0936

7. diaminopimelate decarboxylase (RXN0469)
   meso-2,6-Diaminoheptanedioate + H => L-Lysine + CO2  (cytosol)
   Genes: RSP_0729

Genes: RSP_1376, RSP_0882, RSP_4002, RSP_3456, RSP_3408, RSP_1105, RSP_1131, RSP_1128, RSP_1758, RSP_3695, RSP_0936, RSP_0729